Ortholog: fibronectin type III domain-containing protein 8
KEGG ortholog K24488
Symbol: FNDC8

## Genes in model organisms
* Homo sapiens (human): FNDC8
* Rattus norvegicus (rat): Fndc8
